Pathway figure: Summary of the main NRF2 regulation mechanisms
Paper: NRF2 Regulation Processes as a Source of Potential Drug Targets against Neurodegenerative Diseases. Ángel Cores, et al. Biomolecules. 2020 Jun;10(6):904. PMC7356958, F16
Candidate Mus musculus genes, from OCR of the figure and alias matching: Fyn, Gsk3b, 106821731

Caption: A summary of the main NRF2 regulation mechanisms. KEAP1 represents the main negative regulatory protein of NRF2 coding its proteasomal degradation to maintain its expression at low levels. KEAP1–NRF2 interaction can be blocked by the activity of protein–protein inhibitors, MAPKs and p62. Hrd1 also induces NRF2 proteasomal degradation, helping its regulation. Once activated, NRF2 induces the expression of antioxidant, anti-inflammatory, and proteostasis-related genes promoting neuronal survival. Under pathological conditions, several signals can induce the activation of different kinases and factors that negative regulate NRF2 promoting its degradation. When this intricate regulatory system is dysregulated by a pathological condition, the failure of the NRF2–ARE pathway has been correlated to the advance of the disease.
